ARPC1B: innate immunity interactions
Curated in InnateDB. Organism: Homo sapiens.

- APP physically associates with ARPC1B (physical association). protein array, PMID 21832049